NAD(P)H dehydrogenase (quinone) (wrbA, b1004, UniProt P0A8G6)

Organism: Escherichia coli K-12 MG1655
EC: 1.6.5.2
General function: response to oxidative stress
Specific function: It seems to function in response to environmental stress when various electron transfer chains are affected or when the environment is highly oxidizing. It reduces quinones to the hydroquinone state to prevent interaction of the semiquinone with O2 and production of superoxide. It prefers NADH over NADPH.

Reactions
NADH + NADPH + Hydrogen ion + Quinone <=> NAD + NADP + Hydroquinone

Pathways
Ubiquinone and other terpenoid-quinone biosynthesis (ec00130)

Gene Ontology
Function: flavin adenine dinucleotide binding; FMN binding; identical protein binding; membrane; NAD binding; NAD(P)H dehydrogenase (quinone) activity; NADP binding; negative regulation of transcription, DNA-templated; response to oxidative stress